Relations of Homo sapiens MIR410 in Comparative Toxicogenomics Database, through Pathway Commons
This database curates links between chemicals and genes. Its gene-to-gene pairs are inferred by rule, often only because both genes are linked to the same chemical, so the cited papers may not show a direct effect.

MIR410 controls expression of CASP3 [PMID 37164308]; CTNNB1; SFRP5.
MIR410 is affected by aflatoxin B1 [PMID 26609139]; benzo[a]pyrene [PMID 26609139, 27901495]; decabromodiphenyl ether [PMID 34166751]; pinostrobin [PMID 37164308]; rotenone [PMID 35134991].